Text mining of the figure suggests these Homo sapiens genes: TNFRSF11B, TNFRSF11A, TNFSF11

Caption: The RANKL/OPG system plays a critical role in regulating bone metabolism, the immune system, and cardiovascular disease. (1) Activation of the RANKL/RANK pathway is essential for normal osteoclast differentiation and activation, whereas OPG has also been identified as a regulator of bone formation. (2) On the other hand, changes in the RANKL/OPG system have also been associated with changes in macrophages, dendritic cells, lymphocytes (reviewed in ), which are involved in systemic inflammation, osteoclastogenesis, and atherogenesis. (3) RANKL and OPG are found not only in bone, but also in the blood vasculature and increased RANKL:OPG ratio increases activity of matrix metalloproteinases leading to increased atherogenesis. (4) Increased ratio of circulating RANKL:OPG in the setting of systemic inflammation promotes osteoclastogenesis and atherogenesis. OPG: osteoprotegerin; RANK: receptor activator of nuclear factor kappa-B; RANKL: receptor activator of nuclear factor kappa-B ligand.
Paper: Role of RANKL-RANK/Osteoprotegerin Pathway in Cardiovascular and Bone Disease Associated with HIV Infection. Theodoros Kelesidis, et al. AIDS Rev. ;16(3):123-133. PMC5067015, F1
Pathway figure: The RANKL/OPG system plays a critical role in regulating bone metabolism, the immune system, and cardiovascular disease
